trans-2-(4-Nitrophenyl)-3-phenyloxirane
KEGG compound C15268
Also called: trans- alpha,alpha'-Epoxy-4-nitrobibenzyl; trans-4-Nitrostilbene oxide

## Properties
Formula: C14H11NO3
Exact mass: 241.0739
Mol weight: 241.242

## Classification
Lipids > PK  Polyketides > PK13 Aromatic polyketides > PK1309 Diphenyl ethers, biphenyls, dibenzyls and stilbenes

## Cross-references
CAS: 14985-26-3
PubChem: 17396265
ChEBI: 79770
LIPIDMAPS: LMPK13090027
NIKKAJI: J595.103H
